tubulin--tyrosine ligase
Rhea reaction RHEA:17605

Enzyme classification: EC 6.3.2.25, tubulin--tyrosine ligase
Equation: C-terminal L-alpha-aminoacyl-L-glutamyl-L-glutamyl-[tubulin] + L-tyrosine + ATP = C-terminal L-alpha-aminoacyl-L-glutamyl-L-glutamyl-L-tyrosyl-[tubulin] + ADP + phosphate + H(+)
Left side:
- C-terminal L-alpha-aminoacyl-L-glutamyl-L-glutamyl-[tubulin]: GENERIC:16435; reactive part C-terminal alpha-amino-acyl-L-glutamyl-L-glutamate residue (CHEBI:149555)
- L-tyrosine [L-tyrosine zwitterion]: CHEBI:58315; formula C9H11NO3, charge 0; SMILES [NH3+][C@@H](Cc1ccc(O)cc1)C(=O)[O-]
- ATP [ATP(4−)]: CHEBI:30616; formula C10H12N5O13P3, charge -4; SMILES Nc1ncnc2c1ncn2[C@@H]1O[C@H](COP(=O)([O-])OP(=O)([O-])OP(=O)([O-])[O-])[C@@H](O)[C@H]1O
Right side:
- C-terminal L-alpha-aminoacyl-L-glutamyl-L-glutamyl-L-tyrosyl-[tubulin]: GENERIC:16434; reactive part C-terminal alpha-amino-acyl-L-glutamyl-L-glutamyl-L-tyrosinate residue (CHEBI:149554)
- ADP [ADP(3−)]: CHEBI:456216; formula C10H12N5O10P2, charge -3; SMILES Nc1ncnc2c1ncn2[C@@H]1O[C@H](COP(=O)([O-])OP(=O)([O-])[O-])[C@@H](O)[C@H]1O
- phosphate [hydrogenphosphate]: CHEBI:43474; formula HO4P, charge -2; SMILES O=P([O-])([O-])O
- H(+) [hydron]: CHEBI:15378; formula H, charge 1; SMILES [H+]
Reaction SMILES (left to right): *N[C@@H](*)C(=O)N[C@@H](CCC(=O)[O-])C(=O)N[C@@H](CCC(=O)[O-])C(=O)[O-].[NH3+][C@@H](CC1=CC=C(O)C=C1)C(=O)[O-].NC1=NC=NC2=C1N=CN2[C@@H]1O[C@H](COP(=O)([O-])OP(=O)([O-])OP(=O)([O-])[O-])[C@@H](O)[C@H]1O>>*N[C@@H](*)C(=O)N[C@@H](CCC(=O)[O-])C(=O)N[C@@H](CCC(=O)[O-])C(=O)N[C@@H](CC1=CC=C(O)C=C1)C(=O)[O-].NC1=NC=NC2=C1N=CN2[C@@H]1O[C@H](COP(=O)([O-])OP(=O)([O-])[O-])[C@@H](O)[C@H]1O.O=P([O-])([O-])O.[H+]
Status: approved, chemically balanced.
Gene Ontology function: GO:0004835 tubulin-tyrosine ligase activity
Cross-references: MetaCyc 6.3.2.25-RXN; KEGG R04730

Enzymes curated in Swiss-Prot (7 proteins, 7 organisms):
- Rattus norvegicus (Rat): Ttl, Tubulin--tyrosine ligase (Q9QXJ0; experimental; PMID:9108330)
- Bos taurus (Bovine): TTL, Tubulin--tyrosine ligase (P38584; by similarity)
- Homo sapiens (Human): TTL, Tubulin--tyrosine ligase (Q8NG68; by similarity)
- Mus musculus (Mouse): Ttl, Tubulin--tyrosine ligase (P38585; by similarity)
- Saccharomyces cerevisiae (strain ATCC 204508 / S288c) (Baker's yeast): PBY1, Probable tubulin--tyrosine ligase PBY1 (P38254)
- Schizosaccharomyces pombe (strain 972 / ATCC 24843) (Fission yeast): SPAC12B10.04, Probable tubulin--tyrosine ligase C12B10.04 (Q10438)
- Sus scrofa (Pig): TTL, Tubulin--tyrosine ligase (P38160; by similarity)

Literature: PMID:22020298, PMID:7510228, PMID:23358242, PMID:3821560, PMID:9108330
